Pathway figure: Neuroactive ligand-receptor interaction and calcium signaling pathway
Paper: A Systems Biology-Based Investigation into the Pharmacological Mechanisms of Wu Tou Tang Acting on Rheumatoid Arthritis by Integrating Network Analysis. Yanqiong Zhang, et al. Evid Based Complement Alternat Med. 2013;2013:548498. PMC3625555, F3
Text mining of the figure suggests these Homo sapiens genes: TRH, LPA, PTGDR, EZR, AR, MCU, PLN, CAV2, BCR, CD38

Caption: Effects of active compounds in Wu Tou Tang on neuroactive ligand-receptor interaction (a) and calcium signaling pathway (b) by their candidate effector molecules marked with red panes. This plot is modified from KEGG pathway map.
